Transport; Inner Membrane in Yersinia pestis CO92 (part 1 of 2)
Subsystem of iPC815, a genome-scale metabolic model of Yersinia pestis CO92. It holds 255 reactions and 126 genes.

1. D-Glucosamine 6-phosphate transport via phosphate antiport (periplasm)
   D-Glucosamine 6-phosphate [periplasm] + 2 Phosphate [cytosol] -> D-Glucosamine 6-phosphate [cytosol] + 2 Phosphate [periplasm]
   MetaNetX MNXR100032

2. L-galactonate transport via proton symport (periplasm)
   L-Galactonate [periplasm] + H+ [periplasm] -> L-Galactonate [cytosol] + H+ [cytosol]
   Rhea 28823, 28824; MetaNetX MNXR99958

3. D-galactarte transport via proton symport, reversible (periplasm)
   D-Galactarate [periplasm] + H+ [periplasm] <-> D-Galactarate [cytosol] + H+ [cytosol]
   MetaNetX MNXR99962

4. D-glucosamine transport via PEP:Pyr PTS (periplasm)
   D-Glucosamine [periplasm] + Phosphoenolpyruvate [cytosol] -> D-Glucosamine 6-phosphate [cytosol] + Pyruvate [cytosol]
   Genes: manX and YPO_RS09770 and YPO_RS09765 and ptsH
   MetaNetX MNXR100034

5. Pyruvate reversible transport via proton symport (periplasm)
   H+ [periplasm] + Pyruvate [periplasm] <-> H+ [cytosol] + Pyruvate [cytosol]
   MetaNetX MNXR103385

6. D-galactonate transport via proton symport (periplasm)
   D-Galactonate [periplasm] + H+ [periplasm] -> D-Galactonate [cytosol] + H+ [cytosol]
   Rhea 29836, 29838; MetaNetX MNXR99960

7. 2-dehydro-3-deoxy-D-gluconate transport via proton symport, reversible (periplasm)
   2-Dehydro-3-deoxy-D-gluconate [periplasm] + H+ [periplasm] <-> 2-Dehydro-3-deoxy-D-gluconate [cytosol] + H+ [cytosol]
   Rhea 29945, 29943; MetaNetX MNXR138207

8. D-galactose transport in via proton symport (periplasm)
   D-Galactose [periplasm] + H+ [periplasm] -> D-Galactose [cytosol] + H+ [cytosol]
   Rhea 29019, 29022; MetaNetX MNXR100026

9. D-galacturonate transport via proton symport, reversible (periplasm)
   D-Galacturonate [periplasm] + H+ [periplasm] <-> D-Galacturonate [cytosol] + H+ [cytosol]
   Genes: YPO_RS03880
   MetaNetX MNXR100020

10. Deoxyguanosine transport in via proton symport (periplasm)
   Deoxyguanosine [periplasm] + H+ [periplasm] -> Deoxyguanosine [cytosol] + H+ [cytosol]
   MetaNetX MNXR97325

11. Dihydroxyacetone transport via facilitated diffusion (periplasm)
   Dihydroxyacetone [periplasm] <-> Dihydroxyacetone [cytosol]
   MetaNetX MNXR97367

12. D-glucose transport via ABC system (periplasm), EC 3.6.3.17
   ATP [cytosol] + D-Glucose [periplasm] + H2O [cytosol] -> ADP [cytosol] + D-Glucose [cytosol] + H+ [cytosol] + Phosphate [cytosol]
   Genes: mglA and mglB and mglC
   MetaNetX MNXR100236

13. D-gluconate transport via proton symport, reversible (periplasm)
   D-Gluconate [periplasm] + H+ [periplasm] <-> D-Gluconate [cytosol] + H+ [cytosol]
   Genes: gntT or gntP
   Rhea 28834, 28831; MetaNetX MNXR100209

14. D-glucose transport via PEP:Pyr PTS (periplasm)
   D-Glucose [periplasm] + Phosphoenolpyruvate [cytosol] -> D-Glucose 6-phosphate [cytosol] + Pyruvate [cytosol]
   Genes: (crr and ptsG and ptsH) or (manX and YPO_RS09770 and YPO_RS09765 and ptsH) or (crr and ptsH)
   MetaNetX MNXR100237

15. D-glucarate transport via proton symport, reversible (periplasm)
   D-Glucarate [periplasm] + H+ [periplasm] <-> D-Glucarate [cytosol] + H+ [cytosol]
   MetaNetX MNXR100221

16. D-glucose transport in via proton symport (periplasm)
   D-Glucose [periplasm] + H+ [periplasm] -> D-Glucose [cytosol] + H+ [cytosol]
   MetaNetX MNXR100238

17. D-glucuronate transport via proton symport, reversible (periplasm)
   D-Glucuronate [periplasm] + H+ [periplasm] <-> D-Glucuronate [cytosol] + H+ [cytosol]
   Genes: YPO_RS03880
   Rhea 28956, 28958; MetaNetX MNXR100234

18. L-glutamine transport via ABC system (periplasm), EC 3.6.3.21
   ATP [cytosol] + L-Glutamine [periplasm] + H2O [cytosol] -> ADP [cytosol] + L-Glutamine [cytosol] + H+ [cytosol] + Phosphate [cytosol]
   Genes: glnH and glnP and glnQ
   Rhea 29895, 29897; MetaNetX MNXR100258

19. (R)-Propane-1,2-diol facilitated transport (periplasm)
   (R)-Propane-1,2-diol [periplasm] <-> (R)-Propane-1,2-diol [cytosol]
   MetaNetX MNXR94683

20. (S)-Propane-1,2-diol facilitated transport (periplasm)
   (S)-Propane-1,2-diol [periplasm] <-> (S)-Propane-1,2-diol [cytosol]
   MetaNetX MNXR94684

21. 1,4-alpha-D-glucan transport via ABC system (periplasm)
   1,4-alpha-D-glucan [periplasm] + ATP [cytosol] + H2O [cytosol] -> 1,4-alpha-D-glucan [cytosol] + ADP [cytosol] + H+ [cytosol] + Phosphate [cytosol]
   Genes: malE and malF and malG and malK
   MetaNetX MNXR94693

22. 2-Acyl-sn-glycero-3-phosphoglycerol (n-C18:0) transporter via facilitated diffusion (periplasm)
   2-Acyl-sn-glycero-3-phosphoglycerol (n-C18:0) [periplasm] -> 2-Acyl-sn-glycero-3-phosphoglycerol (n-C18:0) [cytosol]
   Genes: lplT
   MetaNetX MNXR94769

23. 2-Acyl-sn-glycero-3-phosphoglycerol (n-C18:1) transporter via facilitated diffusion (periplasm)
   2-Acyl-sn-glycero-3-phosphoglycerol (n-C18:1) [periplasm] -> 2-Acyl-sn-glycero-3-phosphoglycerol (n-C18:1) [cytosol]
   Genes: lplT
   MetaNetX MNXR94770

24. 2,3-diaminopropionate transport in via proton symport
   2,3-diaminopropionate [periplasm] + H+ [periplasm] -> 2,3-diaminopropionate [cytosol] + H+ [cytosol]
   MetaNetX MNXR94727

25. 4-aminobutyrate transport in via proton symport (periplasm)
   4-Aminobutanoate [periplasm] + H+ [periplasm] -> 4-Aminobutanoate [cytosol] + H+ [cytosol]
   Rhea 28916, 28917; MetaNetX MNXR94994

26. Acetoacetate transport via proton symport  (periplasm)
   Acetoacetate [periplasm] + H+ [periplasm] <-> Acetoacetate [cytosol] + H+ [cytosol]
   MetaNetX MNXR95207

27. Acetaldehyde reversible transport (periplasm)
   Acetaldehyde [periplasm] <-> Acetaldehyde [cytosol]
   MetaNetX MNXR95212

28. N-Acetyl-D-glucosamine transport via PEP:Pyr PTS  (periplasm)
   N-Acetyl-D-glucosamine [periplasm] + Phosphoenolpyruvate [cytosol] -> N-Acetyl-D-glucosamine 6-phosphate [cytosol] + Pyruvate [cytosol]
   Genes: (crr and ptsG and ptsH) or (nagE and ptsH)
   MetaNetX MNXR95253

29. N-acetyl-D-mannosamine transport via PTS  (periplasm)
   N-Acetyl-D-mannosamine [periplasm] + Phosphoenolpyruvate [cytosol] -> N-Acetyl-D-mannosamine 6-phosphate [cytosol] + Pyruvate [cytosol]
   Genes: manX and YPO_RS09770 and YPO_RS09765 and ptsH
   MetaNetX MNXR95275

30. N-acetylneuraminate proton symport (periplasm)
   N-Acetylneuraminate [periplasm] + H+ [periplasm] -> N-Acetylneuraminate [cytosol] + H+ [cytosol]
   Genes: YPO_RS16070
   Rhea 28990, 28989; MetaNetX MNXR95291

31. 2-Acyl-sn-glycero-3-phosphatidate (n-C12:0) transporter via facilitated diffusion (periplasm)
   2-dodecanoyl-sn-glycerol 3-phosphate [periplasm] -> 2-dodecanoyl-sn-glycerol 3-phosphate [cytosol]
   Genes: lplT
   MetaNetX MNXR94743

32. 2-Acyl-sn-glycero-3-phosphatidate (n-C14:0) transporter via facilitated diffusion (periplasm)
   2-tetradecanoyl-sn-glycerol 3-phosphate [periplasm] -> 2-tetradecanoyl-sn-glycerol 3-phosphate [cytosol]
   Genes: lplT
   MetaNetX MNXR94744

33. 2-Acyl-sn-glycero-3-phosphatidate (n-C14:1) transporter via facilitated diffusion (periplasm)
   2-tetradec-7-enoyl-sn-glycerol 3-phosphate [periplasm] -> 2-tetradec-7-enoyl-sn-glycerol 3-phosphate [cytosol]
   Genes: lplT
   MetaNetX MNXR94745

34. 2-Acyl-sn-glycero-3-phosphatidate (n-C16:0) transporter via facilitated diffusion (periplasm)
   2-hexadecanoyl-sn-glycerol 3-phosphate [periplasm] -> 2-hexadecanoyl-sn-glycerol 3-phosphate [cytosol]
   Genes: lplT
   MetaNetX MNXR94746

35. O-Acetyl-L-serine export via facilitated transport
   O-Acetyl-L-serine [cytosol] -> O-Acetyl-L-serine [periplasm]
   Genes: YPO_RS01915
   Rhea 29659, 29660; MetaNetX MNXR95416

36. Na+/Acetate symport (periplasm)
   Acetate [periplasm] + Sodium [periplasm] -> Acetate [cytosol] + Sodium [cytosol]
   Genes: actP
   MetaNetX MNXR95430

37. Acetate reversible transport via proton symport (periplasm)
   Acetate [periplasm] + H+ [periplasm] <-> Acetate [cytosol] + H+ [cytosol]
   MetaNetX MNXR95429

38. Adenine transport via proton symport (reversible) (periplasm)
   Adenine [periplasm] + H+ [periplasm] <-> Adenine [cytosol] + H+ [cytosol]
   Rhea 28722, 28720; MetaNetX MNXR95446

39. Adenosine transport in via proton symport (periplasm)
   Adenosine [periplasm] + H+ [periplasm] -> Adenosine [cytosol] + H+ [cytosol]
   Genes: YPO_RS15865
   Rhea 29988, 29990; MetaNetX MNXR95461

40. Adenosylcobalamin transport via ABC system (periplasm)
   Adenosylcobalamin [periplasm] + ATP [cytosol] + H2O [cytosol] -> Adenosylcobalamin [cytosol] + ADP [cytosol] + H+ [cytosol] + Phosphate [cytosol]
   Genes: btuC and btuD and btuF
   MetaNetX MNXR95471

41. 5-Dehydro-D-gluconate transport via proton symport, reversible (periplasm)
   5-Dehydro-D-gluconate [periplasm] + H+ [periplasm] <-> 5-Dehydro-D-gluconate [cytosol] + H+ [cytosol]
   Rhea 28820, 28822; MetaNetX MNXR95066

42. 2-Acyl-sn-glycero-3-phosphatidate (n-C16:1) transporter via facilitated diffusion (periplasm)
   2-hexadec-9-enoyl-sn-glycerol 3-phosphate [periplasm] -> 2-hexadec-9-enoyl-sn-glycerol 3-phosphate [cytosol]
   Genes: lplT
   MetaNetX MNXR94747

43. 2-Acyl-sn-glycero-3-phosphatidate (n-C18:0) transporter via facilitated diffusion (periplasm)
   2-octadecanoyl-sn-glycerol 3-phosphate [periplasm] -> 2-octadecanoyl-sn-glycerol 3-phosphate [cytosol]
   Genes: lplT
   MetaNetX MNXR94748

44. L-arabinose transport via ABC system (periplasm), EC 3.6.3.17
   L-Arabinose [periplasm] + ATP [cytosol] + H2O [cytosol] -> ADP [cytosol] + L-Arabinose [cytosol] + H+ [cytosol] + Phosphate [cytosol]
   Genes: YPO_RS12270 and araG and araH
   MetaNetX MNXR95935

45. 2-Acyl-sn-glycero-3-phosphatidate (n-C18:1) transporter via facilitated diffusion (periplasm)
   2-octadec-11-enoyl-sn-glycerol 3-phosphate [periplasm] -> 2-octadec-11-enoyl-sn-glycerol 3-phosphate [cytosol]
   Genes: lplT
   MetaNetX MNXR94749

46. 2-Acyl-sn-glycero-3-phosphoethanolamine (n-C12:0) transporter via facilitated diffusion (periplasm)
   2-Acyl-sn-glycero-3-phosphoethanolamine (n-C12:0) [periplasm] -> 2-Acyl-sn-glycero-3-phosphoethanolamine (n-C12:0) [cytosol]
   Genes: lplT
   MetaNetX MNXR94750

47. 2-oxoglutarate reversible transport via symport (periplasm)
   2-Oxoglutarate [periplasm] + H+ [periplasm] <-> 2-Oxoglutarate [cytosol] + H+ [cytosol]
   Rhea 29011, 29013; MetaNetX MNXR95661

48. D-alanyl-D-alanine (DalaDala) transport via ABC system (periplasm)
   D-Alanyl-D-alanine [periplasm] + ATP [cytosol] + H2O [cytosol] -> ADP [cytosol] + D-Alanyl-D-alanine [cytosol] + H+ [cytosol] + Phosphate [cytosol]
   Genes: dppA and dppB and dppC and dppD and dppF
   MetaNetX MNXR95677

49. L-ascorbate transport via PEP:Pyr PTS (periplasm)
   L-Ascorbate [periplasm] + Phosphoenolpyruvate [cytosol] -> L-ascorbate-6-phosphate [cytosol] + Pyruvate [cytosol]
   MetaNetX MNXR138069

50. 2-Acyl-sn-glycero-3-phosphoethanolamine (n-C14:0) transporter via facilitated diffusion (periplasm)
   2-Acyl-sn-glycero-3-phosphoethanolamine (n-C14:0) [periplasm] -> 2-Acyl-sn-glycero-3-phosphoethanolamine (n-C14:0) [cytosol]
   Genes: lplT
   MetaNetX MNXR94751

51. L-alanine transport in via proton symport (periplasm)
   L-Alanine [periplasm] + H+ [periplasm] -> L-Alanine [cytosol] + H+ [cytosol]
   Genes: thrP
   Rhea 29446, 29444; MetaNetX MNXR95704

52. L-asparagine reversible transport via proton symport (periplasm)
   L-Asparagine [periplasm] + H+ [periplasm] <-> L-Asparagine [cytosol] + H+ [cytosol]
   MetaNetX MNXR96066

53. 2-Acyl-sn-glycero-3-phosphoethanolamine (n-C14:1) transporter via facilitated diffusion (periplasm)
   2-Acyl-sn-glycero-3-phosphoethanolamine (n-C14:1) [periplasm] -> 2-Acyl-sn-glycero-3-phosphoethanolamine (n-C14:1) [cytosol]
   Genes: lplT
   MetaNetX MNXR94752

54. Arsenite efflux via ATP hydrolysis (periplasm), EC 3.6.3.16
   Arsenite [cytosol] + ATP [cytosol] + H2O [cytosol] -> ADP [cytosol] + Arsenite [periplasm] + H+ [cytosol] + Phosphate [cytosol]
   Genes: YPO_RS17690
   Rhea 11351, 11348; MetaNetX MNXR96072

55. L-aspartate transport via ABC system (periplasm), EC 3.6.3.21
   L-Aspartate [periplasm] + ATP [cytosol] + H2O [cytosol] -> ADP [cytosol] + L-Aspartate [cytosol] + H+ [cytosol] + Phosphate [cytosol]
   Genes: YPO_RS14035 and YPO_RS14030 and gltK and YPO_RS14020
   Rhea 29039, 29040; MetaNetX MNXR96103

56. D-allose transport via ABC system (periplasm)
   D-Allose [periplasm] + ATP [cytosol] + H2O [cytosol] -> ADP [cytosol] + D-Allose [cytosol] + H+ [cytosol] + Phosphate [cytosol]
   MetaNetX MNXR95775

57. Allantoin transport in via proton symport (periplasm)
   Allantoin [periplasm] + H+ [periplasm] <-> Allantoin [cytosol] + H+ [cytosol]
   Genes: YPO_RS06400
   MetaNetX MNXR95770

58. 2-Acyl-sn-glycero-3-phosphoethanolamine (n-C16:0) transporter via facilitated diffusion (periplasm)
   2-Acyl-sn-glycero-3-phosphoethanolamine (n-C16:0) [periplasm] -> 2-Acyl-sn-glycero-3-phosphoethanolamine (n-C16:0) [cytosol]
   Genes: lplT
   MetaNetX MNXR94753

59. Aspartate transport via proton symport (2 H) (periplasm)
   L-Aspartate [periplasm] + 2 H+ [periplasm] -> L-Aspartate [cytosol] + 2 H+ [cytosol]
   Genes: YPO_RS21075
   Rhea 29288, 29289; MetaNetX MNXR96104

60. L-asparate transport via proton symport (3 H) (periplasm)
   L-Aspartate [periplasm] + 3 H+ [periplasm] -> L-Aspartate [cytosol] + 3 H+ [cytosol]
   Genes: YPO_RS02735
   MetaNetX MNXR96105

61. L-aspartate transport in via proton symport (periplasm)
   L-Aspartate [periplasm] + H+ [periplasm] -> L-Aspartate [cytosol] + H+ [cytosol]
   Genes: gltP
   MetaNetX MNXR96106

62. 2-Acyl-sn-glycero-3-phosphoethanolamine (n-C16:1) transporter via facilitated diffusion (periplasm)
   2-Acyl-sn-glycero-3-phosphoethanolamine (n-C16:1) [periplasm] -> 2-Acyl-sn-glycero-3-phosphoethanolamine (n-C16:1) [cytosol]
   Genes: lplT
   MetaNetX MNXR94754

63. 2-Acyl-sn-glycero-3-phosphoethanolamine (n-C18:0) transporter via facilitated diffusion (periplasm)
   2-Acyl-sn-glycero-3-phosphoethanolamine (n-C18:0) [periplasm] -> 2-Acyl-sn-glycero-3-phosphoethanolamine (n-C18:0) [cytosol]
   Genes: lplT
   MetaNetX MNXR94755

64. Beta-alanine transport in via proton symport (periplasm)
   Beta-Alanine [periplasm] + H+ [periplasm] -> Beta-Alanine [cytosol] + H+ [cytosol]
   Genes: thrP
   Rhea 29460, 29459; MetaNetX MNXR96212

65. 2-Acyl-sn-glycero-3-phosphoethanolamine (n-C18:1) transporter via facilitated diffusion (periplasm)
   2-Acyl-sn-glycero-3-phosphoethanolamine (n-C18:1) [periplasm] -> 2-Acyl-sn-glycero-3-phosphoethanolamine (n-C18:1) [cytosol]
   Genes: lplT
   MetaNetX MNXR94756

66. Coprogen transport via ABC system (periplasm)
   ATP [cytosol] + Coprogen [periplasm] + H2O [cytosol] -> ADP [cytosol] + Coprogen [cytosol] + H+ [cytosol] + Phosphate [cytosol]
   MetaNetX MNXR96873

67. L-carnitine transport via ABC system (periplasm)
   ATP [cytosol] + L-Carnitine [periplasm] + H2O [cytosol] -> ADP [cytosol] + L-Carnitine [cytosol] + H+ [cytosol] + Phosphate [cytosol]
   Genes: proV and proW and proX
   Rhea 38719, 38722; MetaNetX MNXR96905

68. L-carnitine outward transport (H+ antiport)
   L-Carnitine [periplasm] + H+ [periplasm] <-> L-Carnitine [cytosol] + H+ [cytosol]
   Genes: YPO_RS03325
   MetaNetX MNXR96907

69. D-carnitine transport via ABC system (periplasm)
   ATP [cytosol] + D-Carnitine [periplasm] + H2O [cytosol] -> ADP [cytosol] + D-Carnitine [cytosol] + H+ [cytosol] + Phosphate [cytosol]
   Genes: proV and proW and proX
   MetaNetX MNXR96902

70. D-carnitine outward transport (H+ antiport)
   D-Carnitine [periplasm] + H+ [periplasm] <-> D-Carnitine [cytosol] + H+ [cytosol]
   Genes: YPO_RS03325
   MetaNetX MNXR96903

71. Butanesulfonate transport via ABC system (periplasm)
   ATP [cytosol] + Butanesulfonate [periplasm] + H2O [cytosol] -> ADP [cytosol] + Butanesulfonate [cytosol] + H+ [cytosol] + Phosphate [cytosol]
   Genes: YPO_RS19105 and ssuB and ssuC
   MetaNetX MNXR96350

72. Butyrate transport via proton symport, reversible (periplasm)
   Butyrate (n-C4:0) [periplasm] + H+ [periplasm] <-> Butyrate (n-C4:0) [cytosol] + H+ [cytosol]
   MetaNetX MNXR96353

73. Cytosine transport in via proton symport (periplasm)
   Cytosine [periplasm] + H+ [periplasm] -> Cytosine [cytosol] + H+ [cytosol]
   Rhea 29937, 29935; MetaNetX MNXR96929

74. Crotonobetaine transport via ABC system (periplasm)
   ATP [cytosol] + Crotonobetaine [periplasm] + H2O [cytosol] -> ADP [cytosol] + Crotonobetaine [cytosol] + H+ [cytosol] + Phosphate [cytosol]
   Genes: proV and proW and proX
   MetaNetX MNXR96938

75. Cronobetaine outward transport (H+ antiport)
   Crotonobetaine [periplasm] + H+ [periplasm] <-> Crotonobetaine [cytosol] + H+ [cytosol]
   Genes: YPO_RS03325
   MetaNetX MNXR96939

76. Cobinamide transport via ABC system (uptake, periplasm), EC 3.6.3.33
   ATP [cytosol] + Cobinamide [periplasm] + H2O [cytosol] -> ADP [cytosol] + Cobinamide [cytosol] + H+ [cytosol] + Phosphate [cytosol]
   Genes: btuC and btuD and btuF
   MetaNetX MNXR96467

77. Cob(1)alamin transport via ABC system (periplasm), EC 3.6.3.33
   ATP [cytosol] + Cob(I)alamin [periplasm] + H2O [cytosol] -> ADP [cytosol] + Cob(I)alamin [cytosol] + H+ [cytosol] + Phosphate [cytosol]
   Genes: btuC and btuD and btuF
   MetaNetX MNXR96471

78. Cyanate transport via proton symport (periplasm)
   Cyanate [periplasm] + H+ [periplasm] -> Cyanate [cytosol] + H+ [cytosol]
   Rhea 29233, 29232; MetaNetX MNXR96962

79. D-cysteine uptake via ABC system (periplasm)
   ATP [cytosol] + D-Cysteine [periplasm] + H2O [cytosol] -> ADP [cytosol] + D-Cysteine [cytosol] + H+ [cytosol] + Phosphate [cytosol]
   MetaNetX MNXR96996

80. L-Cysteinylglycine (Cys-Gly) transport via ABC system (periplasm)
   ATP [cytosol] + Cys Gly [periplasm] + H2O [cytosol] -> ADP [cytosol] + Cys Gly [cytosol] + H+ [cytosol] + Phosphate [cytosol]
   Genes: dppA and dppB and dppC and dppD and dppF
   MetaNetX MNXR96656

81. Choline transport via proton symport (periplasm)
   Choline [periplasm] + H+ [periplasm] -> Choline [cytosol] + H+ [cytosol]
   Genes: YPO_RS06845 or YPO_RS13470
   Rhea 28843, 28845; MetaNetX MNXR96692

82. Cytidine transport in via proton symport (periplasm)
   Cytidine [periplasm] + H+ [periplasm] -> Cytidine [cytosol] + H+ [cytosol]
   Genes: YPO_RS15865
   Rhea 29986, 29984; MetaNetX MNXR97044

83. Cytidine transport in via proton symport (periplasm)
   Cytidine [periplasm] + H+ [periplasm] <-> Cytidine [cytosol] + H+ [cytosol]
   Rhea 29986, 29984; MetaNetX MNXR97044

84. Deoxyadenosine transport in via proton symport (periplasm)
   Deoxyadenosine [periplasm] + H+ [periplasm] -> Deoxyadenosine [cytosol] + H+ [cytosol]
   Genes: YPO_RS15865
   Rhea 29982, 29979; MetaNetX MNXR97080

85. 2-Acyl-sn-glycero-3-phosphoglycerol (n-C12:0) transporter via facilitated diffusion (periplasm)
   2-Acyl-sn-glycero-3-phosphoglycerol (n-C12:0) [periplasm] -> 2-Acyl-sn-glycero-3-phosphoglycerol (n-C12:0) [cytosol]
   Genes: lplT
   MetaNetX MNXR94764

86. 2-Acyl-sn-glycero-3-phosphoglycerol (n-C14:0) transporter via facilitated diffusion (periplasm)
   2-Acyl-sn-glycero-3-phosphoglycerol (n-C14:0) [periplasm] -> 2-Acyl-sn-glycero-3-phosphoglycerol (n-C14:0) [cytosol]
   Genes: lplT
   MetaNetX MNXR94765

87. D-alanine transport in via proton symport (periplasm)
   D-Alanine [periplasm] + H+ [periplasm] -> D-Alanine [cytosol] + H+ [cytosol]
   Genes: thrP
   Rhea 28903, 28904; MetaNetX MNXR97135

88. 2-Acyl-sn-glycero-3-phosphoglycerol (n-C14:1) transporter via facilitated diffusion (periplasm)
   2-Acyl-sn-glycero-3-phosphoglycerol (n-C14:1) [periplasm] -> 2-Acyl-sn-glycero-3-phosphoglycerol (n-C14:1) [cytosol]
   Genes: lplT
   MetaNetX MNXR94766

89. CO2 transporter via diffusion (periplasm)
   CO2 [periplasm] <-> CO2 [cytosol]
   MetaNetX MNXR96810

90. 2-Acyl-sn-glycero-3-phosphoglycerol (n-C16:0) transporter via facilitated diffusion (periplasm)
   2-Acyl-sn-glycero-3-phosphoglycerol (n-C16:0) [periplasm] -> 2-Acyl-sn-glycero-3-phosphoglycerol (n-C16:0) [cytosol]
   Genes: lplT
   MetaNetX MNXR94767

91. Deoxycytidine transport in via proton symport (periplasm)
   Deoxycytidine [periplasm] + H+ [periplasm] -> Deoxycytidine [cytosol] + H+ [cytosol]
   Genes: YPO_RS15865
   Rhea 29975, 29976; MetaNetX MNXR97209

92. 2-Acyl-sn-glycero-3-phosphoglycerol (n-C16:1) transporter via facilitated diffusion (periplasm)
   2-Acyl-sn-glycero-3-phosphoglycerol (n-C16:1) [periplasm] -> 2-Acyl-sn-glycero-3-phosphoglycerol (n-C16:1) [cytosol]
   Genes: lplT
   MetaNetX MNXR94768

93. Deoxyinosine transport in via proton symport (periplasm)
   Deoxyinosine [periplasm] + H+ [periplasm] -> Deoxyinosine [cytosol] + H+ [cytosol]
   Rhea 29971, 29972; MetaNetX MNXR97465

94. Ethanolamine transport in via proton symport
   Ethanolamine [periplasm] + H+ [periplasm] -> Ethanolamine [cytosol] + H+ [cytosol]
   MetaNetX MNXR97975

95. Ethanesulfonate transport via ABC system (periplasm)
   ATP [cytosol] + Ethanesulfonate [periplasm] + H2O [cytosol] -> ADP [cytosol] + Ethanesulfonate [cytosol] + H+ [cytosol] + Phosphate [cytosol]
   Genes: YPO_RS19105 and ssuB and ssuC
   MetaNetX MNXR97977

96. Ethanol reversible transport via proton symport (periplasm)
   Ethanol [periplasm] + H+ [periplasm] <-> Ethanol [cytosol] + H+ [cytosol]
   MetaNetX MNXR97981

97. D-lactate transport via proton symport (periplasm)
   H+ [periplasm] + D-Lactate [periplasm] <-> H+ [cytosol] + D-Lactate [cytosol]
   MetaNetX MNXR97838

98. D-serine transport in via proton symport (periplasm)
   H+ [periplasm] + D-Serine [periplasm] -> H+ [cytosol] + D-Serine [cytosol]
   Genes: thrP
   MetaNetX MNXR97798

99. Deoxyuridine transport in via proton symport (periplasm)
   Deoxyuridine [periplasm] + H+ [periplasm] -> Deoxyuridine [cytosol] + H+ [cytosol]
   Genes: YPO_RS15865
   Rhea 29970, 29969; MetaNetX MNXR97820

100. Formaldehyde transport via diffusion (periplasm)
   Formaldehyde [periplasm] <-> Formaldehyde [cytosol]
   MetaNetX MNXR99238

101. L-glutamate transport via ABC system (periplasm), EC 3.6.3.21
   ATP [cytosol] + L-Glutamate [periplasm] + H2O [cytosol] -> ADP [cytosol] + L-Glutamate [cytosol] + H+ [cytosol] + Phosphate [cytosol]
   Genes: YPO_RS14035 and YPO_RS14030 and gltK and YPO_RS14020
   Rhea 29038, 29035; MetaNetX MNXR100299

102. L-glutamate transport via proton symport, reversible (periplasm)
   L-Glutamate [periplasm] + H+ [periplasm] <-> L-Glutamate [cytosol] + H+ [cytosol]
   Genes: gltP
   MetaNetX MNXR100300

103. Na+/glutamate symport (periplasm)
   L-Glutamate [periplasm] + Sodium [periplasm] -> L-Glutamate [cytosol] + Sodium [cytosol]
   Genes: gltS
   Rhea 29034, 29033; MetaNetX MNXR100285

104. Glyceraldehyde facilitated diffusion (periplasm)
   D-Glyceraldehyde [periplasm] <-> D-Glyceraldehyde [cytosol]
   Genes: YPO_RS01495
   MetaNetX MNXR100311

105. Glycine betaine transport via ABC system (periplasm)
   ATP [cytosol] + Glycine betaine [periplasm] + H2O [cytosol] -> ADP [cytosol] + Glycine betaine [cytosol] + H+ [cytosol] + Phosphate [cytosol]
   Genes: YPO_RS07000 and YPO_RS07005
   Rhea 32784, 32785; MetaNetX MNXR100314

106. Glycine betaine transport via proton symport (periplasm)
   Glycine betaine [periplasm] + H+ [periplasm] -> Glycine betaine [cytosol] + H+ [cytosol]
   Genes: YPO_RS13470
   MetaNetX MNXR100315

107. H2O transport via diffusion (periplasm)
   H2O [periplasm] <-> H2O [cytosol]
   Rhea 29668, 29669; MetaNetX MNXR98641

108. H2s transport (periplasm)
   Hydrogen sulfide [cytosol] -> Hydrogen sulfide [periplasm]
   MetaNetX MNXR100494

109. Sn-Glycerol 3-phosphate transport via ABC system (periplasm), EC 3.6.3.20
   ATP [cytosol] + Glycerol 3-phosphate [periplasm] + H2O [cytosol] -> ADP [cytosol] + Glycerol 3-phosphate [cytosol] + H+ [cytosol] + Phosphate [cytosol]
   Genes: ugpA and ugpB and YPO_RS20045 and ugpE
   Rhea 21669, 21670; MetaNetX MNXR100320

110. D-glycerate transport via proton symport, reversible (periplasm)
   (R)-Glycerate [periplasm] + H+ [periplasm] <-> (R)-Glycerate [cytosol] + H+ [cytosol]
   MetaNetX MNXR100322

111. Hydrogen transport diffusion (periplasm)
   Hydrogen [periplasm] <-> Hydrogen [cytosol]
   MetaNetX MNXR100495

112. Glycolate transport via sodium symport (periplasm)
   Glycolate [periplasm] + Sodium [periplasm] -> Glycolate [cytosol] + Sodium [cytosol]
   Genes: actP
   MetaNetX MNXR100335

113. Glycerol transport via channel (periplasm)
   Glycerol [cytosol] <-> Glycerol [periplasm]
   Genes: YPO_RS01495
   Rhea 29676, 29678; MetaNetX MNXR100343

114. Glycine transport in via proton symport (periplasm)
   Glycine [periplasm] + H+ [periplasm] -> Glycine [cytosol] + H+ [cytosol]
   Genes: YPO_RS13470 or thrP
   Rhea 28901, 28902; MetaNetX MNXR100368

115. 3-hydroxycinnamic acid transport via proton symport, reversible (periplasm)
   3-hydroxycinnamic acid [periplasm] + H+ [periplasm] <-> 3-hydroxycinnamic acid [cytosol] + H+ [cytosol]
   MetaNetX MNXR100570

116. Fructose transport via PEP:Pyr PTS (f6p generating) (periplasm)
   D-Fructose [periplasm] + Phosphoenolpyruvate [cytosol] -> D-Fructose 6-phosphate [cytosol] + Pyruvate [cytosol]
   Genes: manX and YPO_RS09770 and YPO_RS09765 and ptsH
   MetaNetX MNXR99662

117. D-fructose transport via PEP:Pyr PTS (periplasm)
   D-Fructose [periplasm] + Phosphoenolpyruvate [cytosol] -> D-Fructose 1-phosphate [cytosol] + Pyruvate [cytosol]
   Genes: fruA and fruB and ptsH
   MetaNetX MNXR99661

118. L-histidine transport via ABC system (periplasm), EC 3.6.3.21
   ATP [cytosol] + H2O [cytosol] + L-Histidine [periplasm] -> ADP [cytosol] + H+ [cytosol] + L-Histidine [cytosol] + Phosphate [cytosol]
   Genes: hisJ and YPO_RS14875 and hisP and YPO_RS14870
   Rhea 29893, 29894; MetaNetX MNXR100644

119. Guanosine transport in via proton symport (periplasm)
   Guanosine [periplasm] + H+ [periplasm] -> Guanosine [cytosol] + H+ [cytosol]
   MetaNetX MNXR100434

120. D-fructuronate transport via proton symport, reversible (periplasm)
   D-Fructuronate [periplasm] + H+ [periplasm] <-> D-Fructuronate [cytosol] + H+ [cytosol]
   Genes: gntP
   Rhea 28871, 28873; MetaNetX MNXR99658

121. L-homoserineserine efflux via proton symport
   H+ [periplasm] + L-Homoserine [cytosol] -> H+ [cytosol] + L-Homoserine [periplasm]
   Genes: rhtB
   Rhea 29004, 29003; MetaNetX MNXR100676

122. Glutathione export via ABC system (cytoplasm to periplasm)
   ATP [cytosol] + Reduced glutathione [cytosol] + H2O [cytosol] -> ADP [cytosol] + Reduced glutathione [periplasm] + H+ [cytosol] + Phosphate [cytosol]
   Genes: YPO_RS16665
   Rhea 29788, 29791; MetaNetX MNXR100447

123. 3-(3-hydroxyphenyl)propionate transport via proton symport, reversible (periplasm)
   3-(3-hydroxy-phenyl)propionate [periplasm] + H+ [periplasm] <-> 3-(3-hydroxy-phenyl)propionate [cytosol] + H+ [cytosol]
   Rhea 28910, 28907; MetaNetX MNXR100696

124. Indole transport via proton symport, irreversible (periplasm)
   H+ [cytosol] + Indole [cytosol] -> H+ [periplasm] + Indole [periplasm]
   Genes: YPO_RS16600
   Rhea 29228, 29227; MetaNetX MNXR100835

125. L-fucose transport via proton symport (periplasm)
   L-Fucose [periplasm] + H+ [periplasm] <-> L-Fucose [cytosol] + H+ [cytosol]
   MetaNetX MNXR99703

126. Hypoxanthine transport (periplasm)
   Hypoxanthine [periplasm] <-> Hypoxanthine [cytosol]
   MetaNetX MNXR100749

127. L-idonate transport via proton symport, reversible (periplasm), EC 3.6.3
   H+ [periplasm] + L-Idonate [periplasm] <-> H+ [cytosol] + L-Idonate [cytosol]
   Rhea 29572, 29573; MetaNetX MNXR100803

128. Isethionate transport via ABC system (periplasm)
   ATP [cytosol] + H2O [cytosol] + Isethionic acid [periplasm] -> ADP [cytosol] + H+ [cytosol] + Isethionic acid [cytosol] + Phosphate [cytosol]
   Genes: YPO_RS19105 and ssuB and ssuC
   MetaNetX MNXR100880

129. L-isoleucine transport via ABC system (periplasm)
   ATP [cytosol] + H2O [cytosol] + L-Isoleucine [periplasm] -> ADP [cytosol] + H+ [cytosol] + L-Isoleucine [cytosol] + Phosphate [cytosol]
   Genes: livF and livG and livH and YPO_RS20120 and YPO_RS20110
   Rhea 29820, 29819; MetaNetX MNXR100821

130. L-isoleucine reversible transport via proton symport (periplasm)
   H+ [periplasm] + L-Isoleucine [periplasm] <-> H+ [cytosol] + L-Isoleucine [cytosol]
   Genes: brnQ
   MetaNetX MNXR100822

131. Fumarate transport via proton symport (2 H) (periplasm)
   Fumarate [periplasm] + 2 H+ [periplasm] -> Fumarate [cytosol] + 2 H+ [cytosol]
   Genes: YPO_RS21075
   Rhea 29332, 29334; MetaNetX MNXR99711

132. Succinate:fumarate antiporter (periplasm)
   Fumarate [periplasm] + Succinate [cytosol] <-> Fumarate [cytosol] + Succinate [periplasm]
   Genes: YPO_RS02735
   Rhea 29326, 29324; MetaNetX MNXR104633

133. Tartrate/succinate antiporter (periplasm)
   Succinate [cytosol] + L-tartrate [periplasm] <-> Succinate [periplasm] + L-tartrate [cytosol]
   Rhea 29259, 29260; MetaNetX MNXR104723

134. Succinate transport via proton symport (2 H) (periplasm)
   2 H+ [periplasm] + Succinate [periplasm] -> 2 H+ [cytosol] + Succinate [cytosol]
   Genes: YPO_RS21075
   Rhea 29305, 29306; MetaNetX MNXR104620

135. Citrate transport via succinate antiport (periplasm)
   Citrate [periplasm] + Succinate [cytosol] -> Citrate [cytosol] + Succinate [periplasm]
   Rhea 28837, 28836; MetaNetX MNXR96752

136. Succintate transport via proton symport (3 H) (periplasm)
   3 H+ [periplasm] + Succinate [periplasm] -> 3 H+ [cytosol] + Succinate [cytosol]
   Genes: YPO_RS02735
   MetaNetX MNXR104621

137. Succinate transport out via proton antiport (periplasm)
   H+ [periplasm] + Succinate [cytosol] -> H+ [cytosol] + Succinate [periplasm]
   MetaNetX MNXR104623

138. Fumarate transport via proton symport (3 H) (periplasm)
   Fumarate [periplasm] + 3 H+ [periplasm] -> Fumarate [cytosol] + 3 H+ [cytosol]
   Genes: YPO_RS02735
   MetaNetX MNXR99712